One subsystem of Ankrah2021 - Genome scale metabolic model of Drosophila gut microbe Acetobacter pomorum (BioModels MODEL2002040003), a genome-scale metabolic model of Acetobacter pomorum: 3 reactions and 1 gene.

1. Acetolactate decarboxylase, EC 4.1.1.5
   (S)-2-Acetolactate + H+ => R Acetoin + CO2  (cytoplasm)
   Genes: ApDm4_1565

2. ACR, EC 5.1.2.4
   R Acetoin <=> S Acetoin  (cytoplasm)

3. BTDD_SS, EC 1.1.1.76
   (S,S)-2,3-Butanediol + Nicotinamide adenine dinucleotide <=> S Acetoin + H+ + Nicotinamide adenine dinucleotide - reduced  (cytoplasm)

Subsystem: Butanoate metabolism